Pathway: dUMP biosynthesis
Organism: Leptospira biflexa serovar Patoc (strain Patoc 1 / ATCC 23582 / Paris)

Class: Pyrimidine metabolism

Sub-pathway: dUMP from dCTP
Step 1 of 1: dCTP deaminase, dUMP-forming, gene dcd (LEPBI_I3246), UniProt B0SQR4, EC 3.5.4.30
  dCTP + 2 H2O = dUMP + NH4(+) + diphosphate [RHEA:19205]
  Function: Bifunctional enzyme that catalyzes both the deamination of dCTP to dUTP and the hydrolysis of dUTP to dUMP without releasing the toxic dUTP intermediate.
  Evidence for the pathway: by sequence model
